C8A (complement component 8, alpha polypeptide)
Signalling relations curated in SPIKE. Organism: Homo sapiens.

- Member of: Complement component 8 (complex); C8 complement subunits (family)